Type: protein
Organism: Homo sapiens

Curated causal relations that act on it:
GRK2 (G protein-coupled receptor kinase 2) down-regulates the activity of [this protein] by phosphorylation.
  Evidence (PMID 10884381; Homo sapiens): Phosphorylation of [this protein] by GRK2 markedly reduces its G beta gamma binding ability The phosphorylation of purified [this protein] and PhLP by recombinant GRK2 proceeds rapidly and stoichiometrically (0.82 +/- 0.1 and 0.83 +/- 0.09 mol of P(i)/mol of protein, respectively).

CAMK2A (Calcium/calmodulin-dependent protein kinase type II subunit alpha) acts, with unknown effect, on [this protein] by phosphorylation at Ser54 (KEILRQMsSPQSRNG), Ser73 (ERVSRKMsIQEYELI).
  Evidence (PMID 11331285): In this study, we report that Pd was rapidly phosphorylated by Ca(2+)/calmodulin-dependent kinase II, resulting in 100-fold greater inhibition of Gbetagamma binding than cAMP-dependent protein kinase phosphorylation. Furthermore, Pd phosphorylation by Ca(2+)/calmodulin-dependent kinase II at Ser-54 and Ser-73 led to binding of the phosphoserine-binding protein 14-3-3.

Regulated entity: PDC
Identifier: P20941
Protein name: Phosducin